Proposed model of the signaling pathways underlying BITC-induced
Benzyl Isothiocyanate Induces Apoptosis via Reactive Oxygen Species-Initiated Mitochondrial Dysfunction and DR4 and DR5 Death Receptor Activation in Gastric Adenocarcinoma Cells. Khin Wah Wah Han, et al. Biomolecules. 2019 Dec;9(12):839. PMC6995572, F6

Proposed model of the signaling pathways underlying BITC-induced. BITC induced apoptosis in AGS cells via the death receptor-mediated apoptotic pathway and the mitochondria-mediated apoptotic pathway.

Automatic matches of the figure's words to Homo sapiens gene names (unchecked): TCF23, TNFRSF10A, TNFRSF10B, BCL2, BAX, APAF1, XIAP, PARP1, PARP2, PARP3, TIPARP, PARP6, PARP8, PARP10, PARP15, PARP4, TNKS, PARP14, PARP16, PARP11, PARP12, TNKS2, PARP9
